PDGFR
Homo sapiens, iPTMnet

Substrates (phosphorylation sites) (3):
- EZR (ezrin): Y146 (UniProt); Y354 (UniProt); PMID 1382070
- MUC1 (mucin 1, cell surface associated): Y1203 (UniProt); Y1218 (UniProt); PMID 14521915, 17545600
- PTPN11 (protein tyrosine phosphatase non-receptor type 11): Y542 (UniProt); Y580 (UniProt); PMID 34310951, 19690332
